Pathway figure: Signaling circuits for ULK1 complex activation in autophagy initiation
Paper: Mechanobiology of Autophagy: The Unexplored Side of Cancer. Maria Paz Hernández-Cáceres, et al. Front Oncol. 2021;11:632956. PMC7952994, F2
Automatic matches of the figure's words to Homo sapiens gene names (unchecked): PRKAG2, PRKAA1, PRKAA2, PRKAB1, PRKAB2, PRKAG1, PRKAG3, PTK2, ULK1, RB1CC1, ATG13

Caption: Schematic representation of signaling circuits for ULK1 complex activation in autophagy initiation. Initiation of autophagy via ULK1 signaling entails mTORC1 dissociation from ULK1, which becomes active and binds to ATG13 and FIP200 to form ULK1 complex. This dissociation and the following signaling cascade can be elicited by chemical stimuli, via e.g. enhancing the activity of AMPK and/or by mechanical stimuli. This second pathway is achieved via inhibition of mTORC1 by the mechanosensitive mTORC2, which responds to various mechanical stimuli. For instance, mTORC2 can be directly activated by the soluble form of focal adhesion kinase (FAK) that is releases from focal adhesion at low traction forces (e.g. detachment of the cells from the substrate).
